Reaction: UDP (MNXM1102128) + H(+) (MNXM1) + Undecaprenyl phosphate-4-amino-4-deoxy-L-arabinose (MNXM90891) = UDP-4-amino-4-deoxy-beta-L-arabinose (MNXM1786) + Undecaprenyl phosphate (MNXM733031)
Mass and charge balanced.
Compounds:
- UDP (MNXM1102128; chebi:58223), C9H11N2O12P2, charge -3, SMILES O=C1C=CN([C@@H]2O[C@H](COP(=O)([O-])OP(=O)([O-])[O-])[C@@H](O)[C@H]2O)C(=O)N1
- H(+) (MNXM1; mnx:PROTON), H, charge 1, SMILES [H+]
- Undecaprenyl phosphate-4-amino-4-deoxy-L-arabinose (MNXM90891; biggM:uLa4n), C60H100NO7P, charge 0, SMILES CC(C)=CCCC(C)=CCCC(C)=CCCC(C)=CCCC(C)=CCCC(C)=CCCC(C)=CCCC(C)=CCCC(C)=CCCC(C)=CCCC(C)=CCOP(=O)([O-])OC1OCC([NH3+])C(O)C1O
- UDP-4-amino-4-deoxy-beta-L-arabinose (MNXM1786; chebi:58708), C14H22N3O15P2, charge -1, SMILES [NH3+][C@H]1CO[C@H](OP(=O)([O-])OP(=O)([O-])OC[C@H]2O[C@@H](N3C=CC(=O)NC3=O)[C@H](O)[C@@H]2O)[C@H](O)[C@H]1O
- Undecaprenyl phosphate (MNXM733031; biggM:udcpp), C55H90O4P, charge -1, SMILES CC(C)=CCCC(C)=CCCC(C)=CCCC(C)=CCCC(C)=CCCC(C)=CCCC(C)=CCCC(C)=CCCC(C)=CCCC(C)=CCCC(C)=CCOP(=O)([O-])O

The same reaction in each source database:
- BiGG: Undecaprenyl phosphate-4-amino-4-deoxy-L-arabinose + UDP C9H11N2O12P2 = Undecaprenyl phosphate + Uridine 5''-diphospho-{beta}-4-deoxy-4-amino-L-arabinose

Names: Undecaprenyl phosphate 4-amino-4-deoxy L-arabinose synthase

Source identifiers: BiGG UPLA4NT
MetaNetX MNXR105134
